AFAP1L2: innate immunity interactions
Curated in InnateDB. Organism: Homo sapiens.

- APP physically associates with AFAP1L2 (physical association). protein array, PMID 21832049